TRAP1: innate immunity interactions
Curated in InnateDB. Organism: Homo sapiens.

ADRB2 interacts with TRAP1 (physical association). coimmunoprecipitation, epithelial cell, embryonic kidney cell line, PMID 23798571
Cleavage reaction involving TRAP1 and GZMM (protein cleavage; GZMM as enzyme, TRAP1 as enzyme target). protease assay, PMID 17513296
TRAP1 physically interacts with TLR1 (physical interaction). two hybrid, PMID 16482509
TRAP1 physically interacts with TLR6 (physical interaction). two hybrid, PMID 16482509